GNGT1 (guanine nucleotide binding protein (G protein), gamma transducing activity polypeptide 1)
Signalling relations curated in SPIKE. Organism: Homo sapiens.

- Member of: G-gamma proteins (family)
- Interacts with: GNB1 [PMID 10360181]